# YY1-Notch1 complex

Organism: Homo sapiens
Source: CORUM
Cell line: K562 cells
Purification: anti bait coimmunoprecipitation; cosedimentation through density gradient; chromatin immunoprecipitation assay
Reference: PMID 12913000

Transcription factor Ying Yang 1 (YY1) is associated with exogenous N1IC in human K562 erythroleukemic cells. The ankyrin (ANK) domain of N1IC and zinc finger domains of YY1 are essential for the association of N1IC and YY1.

Subunits (2):
- NOTCH1 (notch receptor 1): Neurogenic locus notch homolog protein 1
- YY1 (YY1 transcription factor): Transcriptional repressor protein YY1

Functions: DNA binding; nucleus; Notch signaling pathway
